Organism: Mus musculus
Source: miRTarBase
Content: experimentally tested microRNA to target interactions; genes are those of the organism named

Repressed targets with strong evidence (9):
- Acta2 (actin alpha 2, smooth muscle, aorta): Immunohistochemistry, qRT-PCR, Western blot; PMID 26524535
- Arg1 (arginase, liver): Microarray, Quantitative proteomic approach, Western blot; PMID 19878148
- Col1a2 (collagen, type I, alpha 2): Immunohistochemistry, qRT-PCR, Western blot; PMID 26524535
- Cxcl12 (C-X-C motif chemokine ligand 12): Luciferase reporter assay, Western blotting, qRT-PCR, ELISA; PMID 32395570
- Fn1 (fibronectin 1): Immunohistochemistry, qRT-PCR, Western blot; PMID 26524535
- Akt1 (Akt serine/threonine kinase 1): Immunohistochemistry, qRT-PCR, Western blot; PMID 26524535
- Gli1 (GLI-Kruppel family member GLI1): Immunohistochemistry, qRT-PCR, Western blot; PMID 26524535
- Sox4 (SRY (sex determining region Y)-box 4): qRT-PCR, Western blot; PMID 27421576
- Pdgfrb (platelet derived growth factor receptor, beta polypeptide): Immunohistochemistry, qRT-PCR, Western blot; PMID 26524535

microRNA: mmu-miR-29b-1-5p
